Organism: Homo sapiens

Regulation collected from pathway and interaction resources:
FN1 (Fibronectin) activates [this complex] [Baccin2019, CellChatDB, CellPhoneDB, HPMR, ICELLNET, SIGNOR; PMID 16988024, 10772816, 11423542, 11801679, 1532572, 1694173, 23154389, 9211865, 33731188, 12123670]
SPP1 (Osteopontin) acts on [this complex] [CellChatDB, Cellinker, ICELLNET; PMID 21907263, 10593924, 19417209, 7592829, 10673366]
ANGPT2 (Angiopoietin-2) acts on [this complex] [CellChatDB, Cellinker, ICELLNET; PMID 20651738, 25635707]
CCN2 (CCN family member 2) activates [this complex] [Baccin2019, SIGNOR; PMID 20406330, 32928643]
CD40LG (CD40 ligand) acts on [this complex] [Baccin2019, CellChatDB, CellPhoneDB, ICELLNET; PMID 28676852, 22461623]
FBN1 (Fibrillin-1) acts on [this complex] [Baccin2019, CellPhoneDB, ICELLNET; PMID 16988024, 20686071]
ACAN (Aggrecan core protein) activates [this complex] [SIGNOR; PMID 16051604]
ADAM17 (Disintegrin and metalloproteinase domain-containing protein 17) acts on [this complex] [ICELLNET; PMID 14970227]
ANGPT1 (Angiopoietin-1) acts on [this complex] [ICELLNET; PMID 15781448]
ANGPTL2 (Angiopoietin-related protein 2) acts on [this complex] [CellChatDB, Cellinker; PMID 24478758]
ANGPTL4 (Angiopoietin-related protein 4) acts on [this complex] [CellChatDB, Cellinker; PMID 30049845]
COL18A1 (Collagen alpha-1(XVIII) chain) activates [this complex] [SIGNOR; PMID 12682293]
DOK1 (Docking protein 1) inhibits [this complex] [SIGNOR; PMID 19118207]
EDIL3 (EGF-like repeat and discoidin I-like domain-containing protein 3) acts on [this complex] [Baccin2019; PMID 29182679]
F13A1 (Coagulation factor XIII A chain) acts on [this complex] [ICELLNET; PMID 10816592]
ITGB1BP1 (Integrin beta-1-binding protein 1) inhibits [this complex] [SIGNOR; PMID 19118207]
L1CAM (Neural cell adhesion molecule L1) acts on [this complex] [CellPhoneDB, ICELLNET; PMID 9396761]
NAMPT (Nicotinamide phosphoribosyltransferase) acts on [this complex] [CellChatDB, Cellinker; PMID 28490838]
NEU1 (Sialidase-1) inhibits [this complex] [SIGNOR; PMID 32164705]
SPON2 (Spondin-2) acts on [this complex] [ICELLNET; PMID 29440144]
TGFBI (Transforming growth factor-beta-induced protein ig-h3) activates [this complex] [SIGNOR; PMID 25786978]
TLN1 (Talin-1) activates [this complex] [SIGNOR; PMID 19118207]
Signalling regulators without a cited paper, each inhibits [this complex]: PTPRB [CellChatDB-cofactors]
HOXD3 (Homeobox protein Hox-D3) induces transcription of [this complex] [SIGNOR; PMID 14610084]

Intercellular roles and location: adhesion, cell adhesion, cell surface, cell surface ligand, extracellular, ligand, matrix adhesion, plasma membrane, plasma membrane transmembrane, receptor, transmembrane

Target: ITGA5+ITGB1
Identifier: complex of P05556_P08648